Possible Homo sapiens genes, matched automatically to the figure's text: GRK2, CDK10, USP1

Caption: ErGPCR-2 controls 20E entering the cells. 20E via ErGPCR-2 regulates rapid increase of cytosolic calcium, CDK10 and USP1 phosphorylation, gene transcription, and metamorphosis. ErGPCR-2 is internalized by GRK2-regulated phosphorylation and degraded to desensitize the 20E signal. Pathway Builder Tool 2.0 was used to draw the figure.
Paper: G-protein-coupled receptor controls steroid hormone signaling in cell membrane. Di Wang, et al. Sci Rep. 2015;5:8675. PMC4345324, F8
Pathway figure: G-protein-coupled receptor controls steroid hormone signaling in cell membrane
